RHEA:38171: hexadecane-1,2-diol + hexadecanoyl-CoA = 2-hydroxyhexadecyl hexadecanoate + CoA

Left side:
- hexadecane-1,2-diol [1,2-hexadecanediol]: CHEBI:75586; formula C16H34O2, charge 0; SMILES CCCCCCCCCCCCCCC(O)CO
- hexadecanoyl-CoA [palmitoyl-CoA(4−)]: CHEBI:57379; formula C37H62N7O17P3S, charge -4; SMILES CCCCCCCCCCCCCCCC(=O)SCCNC(=O)CCNC(=O)[C@H](O)C(C)(C)COP(=O)([O-])OP(=O)([O-])OC[C@H]1O[C@@H](n2cnc3c(N)ncnc32)[C@H](O)[C@@H]1OP(=O)([O-])[O-]
Right side:
- 2-hydroxyhexadecyl hexadecanoate [2-hydroxypalmityl palmitate]: CHEBI:75587; formula C32H64O3, charge 0; SMILES CCCCCCCCCCCCCCCC(=O)OCC(O)CCCCCCCCCCCCCC
- CoA [coenzyme A(4−)]: CHEBI:57287; formula C21H32N7O16P3S, charge -4; SMILES CC(C)(COP(=O)([O-])OP(=O)([O-])OC[C@H]1O[C@@H](n2cnc3c(N)ncnc32)[C@H](O)[C@@H]1OP(=O)([O-])[O-])[C@@H](O)C(=O)NCCC(=O)NCCS
Reaction SMILES (left to right): CCCCCCCCCCCCCCC(O)CO.CCCCCCCCCCCCCCCC(=O)SCCNC(=O)CCNC(=O)[C@H](O)C(C)(C)COP(=O)([O-])OP(=O)([O-])OC[C@H]1O[C@@H](N2C=NC3=C2N=CN=C3N)[C@H](O)[C@@H]1OP(=O)([O-])[O-]>>CCCCCCCCCCCCCCCC(=O)OCC(O)CCCCCCCCCCCCCC.CC(C)(COP(=O)([O-])OP(=O)([O-])OC[C@H]1O[C@@H](N2C=NC3=C2N=CN=C3N)[C@H](O)[C@@H]1OP(=O)([O-])[O-])[C@@H](O)C(=O)NCCC(=O)NCCS
Status: approved, chemically balanced.
Gene Ontology function: GO:0047196 long-chain-alcohol O-fatty-acyltransferase activity
Specific form of: a long chain fatty alcohol + a fatty acyl-CoA = a long-chain alcohol wax ester + CoA (RHEA:38443)

Enzymes curated in Swiss-Prot (8 proteins, 6 organisms):
- Homo sapiens (Human): DGAT1, Diacylglycerol O-acyltransferase 1 (O75907; physiological direction left-to-right; by similarity); AWAT2, Acyl-CoA wax alcohol acyltransferase 2 (Q6E213; physiological direction left-to-right; experimental; PMID:16106050)
- Mus musculus (Mouse): Awat2, Acyl-CoA wax alcohol acyltransferase 2 (Q6E1M8; physiological direction left-to-right; by similarity); Dgat1, Diacylglycerol O-acyltransferase 1 (Q9Z2A7; physiological direction left-to-right; experimental; PMID:16106050)
- Bos taurus (Bovine): DGAT1, Diacylglycerol O-acyltransferase 1 (Q8MK44; physiological direction left-to-right; by similarity)
- Chlorocebus aethiops (Green monkey) (Cercopithecus aethiops): DGAT1, Diacylglycerol O-acyltransferase 1 (Q9GMF1; physiological direction left-to-right; by similarity)
- Dictyostelium discoideum (Social amoeba): dgat1, Diacylglycerol O-acyltransferase 1 (Q55BH9; physiological direction left-to-right; by similarity)
- Rattus norvegicus (Rat): Dgat1, Diacylglycerol O-acyltransferase 1 (Q9ERM3; physiological direction left-to-right; by similarity)

Literature: PMID:16106050
